MNXR163047: Transport of TrpAspAsp, Extracellular

Reaction: PMF [side 1] + Tryptophanyl-Aspartyl-Aspartate [side 1] = PMF [side 2] + Tryptophanyl-Aspartyl-Aspartate [side 2]
Mass and charge balanced. Transport between compartments.
Compounds:
- PMF (MNXM01; mnx:PMF), H, charge 1, SMILES [H+]
- Tryptophanyl-Aspartyl-Aspartate (MNXM744927; biggM:trpaspasp), C19H20N4O8, charge -2, SMILES N[C@H](CC1=CNC2=C1C=CC=C2)C(=O)N[C@@H](CC(=O)[O-])C(=O)N[C@H](CC(=O)[O-])C(=O)O

The same reaction in each source database:
- BiGG TRPASPASPt (Transport of TrpAspAsp, Extracellular): H+ [cytosol] + Tryptophanyl-Aspartyl-Aspartate [cytosol] = H+ [extracellular] + Tryptophanyl-Aspartyl-Aspartate [extracellular]
- VMH TRPASPASPt: h [extracellular] + Tryptophanyl-Aspartyl-Aspartate [extracellular] => h [cytosol] + Tryptophanyl-Aspartyl-Aspartate [cytosol]
